Fam3d mouse PMID:33219235
GO-CAM causal activity model. Organism: Mus musculus.
Gene products: Fam3d

Steps, upstream to downstream:
1. activity of Fam3d [mutant phenotype: PMID 33219235]
   is causally upstream of or within step 2 (tissue homeostasis) [mutant phenotype: PMID 33219235]
2. tissue homeostasis
   occurs in: colon [PMID 33219235]
3. activity of Fam3d [mutant phenotype: PMID 33219235]
   is causally upstream of or within step 4 (epithelial cell proliferation) [mutant phenotype: PMID 33219235]
4. epithelial cell proliferation
   occurs in: gut mucosa [PMID 33219235]
5. activity of Fam3d [mutant phenotype: PMID 33219235]
   is causally upstream of or within antimicrobial peptide biosynthetic process [mutant phenotype: PMID 33219235]
6. activity of Fam3d [mutant phenotype: PMID 33219235]
   is causally upstream of or within response to chemical [mutant phenotype: PMID 33219235]
7. activity of Fam3d [mutant phenotype: PMID 33219235]
   is causally upstream of or within inflammatory response [mutant phenotype: PMID 33219235]